Reaction: D-glucitol 3-phosphate + ADP = H(+) + ATP + D-sorbitol
Mass and charge balanced.

The same reaction in each source database:
- BiGG: ADP C10H12N5O10P2 + H+ + Sorbitol 3-phosphate = ATP C10H12N5O13P3 + D-Sorbitol
- VMH: ATP + D-glucitol => h + ADP + sorbitol 3-phosphate

Names: RE2782

Source identifiers: BiGG RE2782C, VMH RE2782C
MetaNetX MNXR103725
